Ifna11: innate immunity interactions
Curated in InnateDB. Organism: Mus musculus.

- Ifna11 interacts with CREBBP (physical association; Ifna11 dna). chromatin immunoprecipitation assays, kidney cell line, PMID 16380379
- Ifna11 interacts with IRF3 (physical association; Ifna11 dna). chromatin immunoprecipitation assays, kidney cell line, PMID 16380379